Methane metabolism in an organism that the file does not name
Subsystem of Published model iCB925, a genome-scale metabolic model of an organism that the file does not name. It holds 1 reaction and 2 genes.
The model file names no subsystems; reactions are grouped by the subsystem or pathway that their identifiers have in BiGG, VMH, KEGG or MetaCyc, so a group may be only a fragment of its pathway.

1. Formate dehydrogenase, EC 1.2.1.2
   for + nad -> co2 + nadh  (cytoplasm)
   Genes: Cbei_3798 or Cbei_3801